Operon: ybfO to ybfP operon
Species: Bacillus subtilis 168
Database: SubtiWiki

Genes in order:
1. ybfO (BSU_02310): unknown
2. ybfP (BSU_02320): unknown

Repressed by: abrB
Sigma factor: sigW
